tris(2,3-dibromopropyl)isocyanurate
Gallus gallus, Comparative Toxicogenomics Database, MeSH C541743

Tris(2,3-dibromopropyl)isocyanurate results in decreased expression of mRNA:
- IGF1, IL16, MCL1, NCOA3, XCR1 (PMID 24273086)

Tris(2,3-dibromopropyl)isocyanurate results in increased expression of mRNA:
- TXN, UGT1A9, VTG2 (PMID 24273086)
